Curated chemical-gene interactions, Comparative Toxicogenomics Database
Organism: Homo sapiens

The compound affects the expression of mRNA:
- ACAP2, ACP5, ACTR2, ADAD1, ADAM33, AEBP1, AGPS, AHNAK2, AHSA2P, AKAP12, AKR1C3, ALDH5A1, AMT, ANKRD1, APOE, ARHGEF10, ARL14EP, ARL8B, ASB5, ASPM, ATP10A, ATP6V0E1, ATRX, BAZ1B, BDP1, BIRC7, BLOC1S6, BUB1B, C18orf54, CASP1, CASP2, CATSPERQ, CCKBR, CCN3, CCNF, CCNL2, CD244, CD300C, CDH18, CDKAL1, CDKN1B, CEBPZ, CEP152, CGA, CHFR, CHTF18, CIRBP, CLCN3, CLEC2B, CLK1, CLK2, CNTLN, COLQ, COXFA4L3, CROCC, CRYM, CTSK, CTSS, CTSZ, CUX1, CXCL12, CXCL2, CXCL5, TXLNGY, DDX17, DDX6, DGCR8, DIDO1, DMKN, DNAAF8, DNAJB4, DNAJB9, DPP4, DTNB, DUSP1, DUSP6, EEF1D, EGFL8, EGR1, EGR2, EHMT2, EMCN, EME2, ENC1, ENOX2, EP300, EREG, EXOC5, EZR, FABP3, FAM169A, FAM41C, TSLIG3A, FANCA, FBN1, FBXL16, FCHO2, FLNB, FLRT2, FOLR3, FOS, FOSB, FOXP1, FOXQ1, FRMD4A, FZD5, GABRE, GALNT3, GDPD3, GGT7, GGTA1, GHRL, GJA1, GNPTAB, GOLGA8A, GOLGA8F, GOLM2, GPI, GPNMB, GPR68, GYPC, H4C13, H4C2, H4C3, HDAC10, HEY1, HKDC1, HLA-DRB5, HMGN2, HMOX1, HNRNPDL, HNRNPU, HSP90AB1, HTRA3, HUWE1, IFI30, IFIT2, IFIT3, IGF2BP2, IL1A, IMPA1, IPO7, JUN, KCNAB1, KCNE4, KCNQ1DN, KCTD16, KIF20A, KIF3A, KIR2DL4 (PMID 21334430)
- KLF4, KLHL24, KRT80, KRTAP15-1, KRTCAP3, LAMA1, LCAT, LCP1, LENG8, LIFR, LNX2, LPAR4, LPP, LUC7L3, LUM, LY96, MACF1, MALAT1, MALT1, MAN2C1, MBNL3, MEG3, MIA2, MIER1, MKI67, MLXIP, MMP3, MPHOSPH8, MRAS, MT1G, MTTP, MYCT1, MYOF, NAF1, NBPF8, NCOA7, NDUFC2, NEK10, NEUROG3, NHLRC3, NME5, NOC2L, NOL8, NOTCH2NLA, NPC2, NPTX1, NR0B1, NR4A2, OSTM1, PAPPA, PAQR9, PARP14, PCP4L1, PDE3A, PEX5L, PFKFB3, PHIP, PHLPP1, PIK3R3, PILRB, PKD2, PKM, PLAA, PLEKHB1, PLEKHF1, PLSCR1, POLE, PPFIA4, PPFIBP1, PPM1F, PPM1K, PPP1R15A, PPP1R2, PPP1R2B, PPP4R1L, PPP4R2, PRKCA, PRKG1, PROS1, PRRT2, PRSS30P, PTGER4, PTPN11, RAB24, RAB27B, RAD23B, RAD54L, RIPK4, RNF112, RNF13, RNF152, RNF213, RNPEP, ROR2, RPS18, RSAD2, RTKN2, SAFB, SCGB2A1, SCIN, SCML1, SDCBP, SEC31B, SETD5, SFPQ, CLASRP, SGK1, SH2D1A, SHB, SHOX2, SKI, SLC24A5, SLC25A37, SLC26A10P, SLC27A4, SLC4A7, SLC5A3, SLC7A14, SLFN5, SMCHD1, SMCP, SMG6, SNCA, SNHG7, SNORD3A, SOD2, SP100, SP140, SPACA6, SPAG11B, SPAG5, SPAG8, SPOCD1, SPTLC3, SRP72, SSR1, ST3GAL3, ST3GAL6, STAG3L2, STC2, SUGP1, SULT1A1, SULT2B1, TAAR6, TAF13, TDO2, TGFB2, TGM2, THEMIS2, TMC7 (PMID 21334430)
- TMEM131L, TMEM132B, TMEM140, TMEM144, TNFRSF25, TNS3, TRIM63, TRPM7, TSEN54, TSLP, TSPAN12, TWF1, TXLNA, UBE2E1, UBQLN1, UFM1, UGCG, USP15, WASF2, WDR90, WDR97, XIAP, XRN1, YPEL2, ZBTB46, ZDHHC13, ZDHHC21, ZNF320, ZNF428, ZNF692, ZSCAN18 (PMID 21334430)
- PTGS2 (PMID 22326254)

The compound analog results in increased expression of mRNA:
- ABCC13, AGR2, APOBEC3B, AREG, ARL3, ASPM, ATAD2, AURKA, AURKB, BIRC5, BUB1B, CA12, CCNA2, CCNB2, CDC20, CDC45, CDC6, CDK1, CDK2, CDT1, CENPA, CENPF, CENPN, CENPU, CHEK1, CHSY1, CKS1B, CLIC6, COL12A1, CPAP, CTPS1, CYP1A1, CYP1B1, DAD1, DEPDC1B, DHRS2, DTL, DTYMK, EBP, ECT2, EMP2, FANCI, FBXO32, FBXO5, FEN1, FKBP4, GFRA1, GGH, GINS1, GINS2, GMNN, GREB1, H2AX, H2AZ1, HADH, HMGB2, IGFBP4, ILF2, ITPK1, KAT14, KIF11, KIF14, KIF15, KIF20A, KIF23, KIF4A, KPNA2, MAD1L1, MASTL, MCM10, MCM2, MCM6, MCM7, MELK, MLF1, MPHOSPH9, MYB, MYBL2, MYC, NCAPD2, NCAPG, NDC80, OLFM1, OLFML3, PBK, PCLAF, PCNA, PCP4, PLK4, PLOD1, PPP2R2C, PRC1, PRIM1, PTGER3, RACGAP1, RAD51, RAD51AP1, RAD51C, RNASEH1, RRM2, SAC3D1, SFXN2, SLC39A8, SLC6A14, SMC2, SMC4, STC2, STMN1, TACC3, TFF1, TFF3, THBS1, TK1, TMEM38B, TMEM97, TMPO, TOP2A, TPM3, TRIP13, TUBB6, TYMS, UBE2C, UBE2T, UHRF1, UNG, ZNF703, ZWINT (PMID 16474171)
- HMOX1, NFE2L2, NQO1 (PMID 24361488)

The compound analog results in decreased expression of mRNA:
- ATF3, ATP1B1, BASP1, BHLHE40, BTG1, CAMK2N1, CDK2AP2, CDKN1A, CDKN2C, CDKN3, CEBPD, CLDN4, CYP1A1, CYP1B1, EFNB2, ETS2, GADD45A, GPRC5A, H2AC6, H2BC21, ID3, JUP, KRAS, L1CAM, MXD4, MYH6, NCOA3, NEDD9, PLPP2, PLPP3, PMEPA1, POLD4, SLC7A11, SOX2, SOX4, SQSTM1, STEAP1, TCF25, TGFB2, TIMP3, TRIM16, UGT1A3, YPEL5, ZFP36L1 (PMID 16474171)

The compound results in decreased expression of protein:
- IL1B, INS, LEP, SERPINE1 (PMID 29684222)
- MDM4, MTOR, TP53 (PMID 24960055)

The compound results in increased expression of protein:
- ADIPOQ, IL6, TNF (PMID 29684222)
- MDM4, MTOR, TP53 (PMID 24960055)

The compound results in increased expression of mRNA:
- ANGPTL4, MAPK3, SCARB1 (PMID 21334430)
- AP1S2 (PMID 16474171)
- CCL2 (PMID 23397585)
- IL22 (PMID 23330224)

The compound results in decreased expression of mRNA:
- ATF3, SPP1 (PMID 21334430)
- CYP17A1, CYP19A1 (PMID 20924025)
- ITGB5 (PMID 23397585)

The compound analog results in increased expression of protein:
- HMOX1, KEAP1, NFE2L2, NQO1 (PMID 24361488)

The compound affects the metabolism of protein:
- SULT1A1, SULT1B1, SULT1E1, SULT2A1 (PMID 21913674)

The compound results in increased phosphorylation of protein:
- AKT1, IKBKB (PMID 24960055)

The compound results in increased activity of protein:
- CYP1A2 (PMID 15743714)
- CYP3A4 (PMID 17692354)

The compound results in decreased activity of protein:
- AHR (PMID 17956617)

The compound results in decreased phosphorylation of protein:
- AKT1 (PMID 24960055)

The compound results in increased methylation of promoter:
- CDH1 (PMID 29250973)

The compound analog results in decreased expression of protein:
- GSK3B (PMID 24361488)

The compound analog results in decreased activity of protein:
- IYD (PMID 24012475)

The compound affects the methylation of promoter:
- MGMT (PMID 25585924)

The compound metabolite results in decreased expression of protein:
- SERPINA7 (PMID 19750101)

The compound metabolite affects the activity of protein:
- TOP2A (PMID 16906772)

The compound analog binds to protein:
- TTR (PMID 10631123)

The compound binds to protein:
- TTR (PMID 10631123)

Interactions in context:
- AHR gene polymorphism affects the abundance of the compound (PMID 23528250)
- the compound binds to and results in increased activity of AHR protein (PMID 19327395)
- [Polychlorinated Dibenzodioxins co-treated with the compound co-treated with Hydrocarbons, Chlorinated co-treated with Dibenzofurans, Polychlorinated] results in increased expression of AHR mRNA (PMID 16650473)
- [Polycyclic Aromatic Hydrocarbons co-treated with the compound co-treated with Hydrocarbons, Chlorinated co-treated with Dibenzofurans, Polychlorinated] results in increased expression of AHR mRNA (PMID 16650473)
- 2-(4-morpholinyl)-8-phenyl-4H-1-benzopyran-4-one inhibits the reaction [the compound analog results in increased phosphorylation of AKT1 protein] (PMID 24361488)
- the compound analog results in decreased expression of and results in increased phosphorylation of AKT1 protein (PMID 24361488)
- [DDT analog co-treated with Hexachlorocyclohexane analog co-treated with Chlorobenzenes co-treated with Mirex co-treated with the compound co-treated with Chlordan co-treated with Toxaphene co-treated with Hydrocarbons, Chlorinated] inhibits the reaction [Dihydrotestosterone results in increased expression of AR mRNA] (PMID 21295777)
- the compound inhibits the reaction [Triiodothyronine results in decreased expression of BMP6 mRNA] (PMID 14761676)
- the compound inhibits the reaction [Triiodothyronine results in increased expression of CCL5 mRNA] (PMID 14761676)
- the compound results in decreased phosphorylation of and results in decreased expression of CHUK protein (PMID 24960055)
- the compound results in increased phosphorylation of and results in increased expression of CHUK protein (PMID 24960055)
- [Polychlorinated Dibenzodioxins co-treated with the compound co-treated with Hydrocarbons, Chlorinated co-treated with Dibenzofurans, Polychlorinated] results in increased expression of CYP11B2 mRNA (PMID 16650473)
- [Polycyclic Aromatic Hydrocarbons co-treated with the compound co-treated with Hydrocarbons, Chlorinated co-treated with Dibenzofurans, Polychlorinated] results in increased expression of CYP11B2 mRNA (PMID 16650473)
- [Polychlorinated Dibenzodioxins co-treated with the compound co-treated with Hydrocarbons, Chlorinated co-treated with Dibenzofurans, Polychlorinated] results in increased activity of CYP1A protein (PMID 16650473)
- [Polycyclic Aromatic Hydrocarbons co-treated with the compound co-treated with Hydrocarbons, Chlorinated co-treated with Dibenzofurans, Polychlorinated] results in increased activity of CYP1A protein (PMID 16650473)
- [the compound co-treated with Dibenzofurans, Polychlorinated] results in increased activity of CYP1A2 protein (PMID 17051818)
- [Polychlorinated Dibenzodioxins co-treated with the compound co-treated with Hydrocarbons, Chlorinated co-treated with Dibenzofurans, Polychlorinated] results in decreased expression of CYP21A2 mRNA (PMID 16650473)
- [Polycyclic Aromatic Hydrocarbons co-treated with the compound co-treated with Hydrocarbons, Chlorinated co-treated with Dibenzofurans, Polychlorinated] results in decreased expression of CYP21A2 mRNA (PMID 16650473)
- CYP2B6 gene SNP affects the susceptibility to the compound (PMID 25839716)
- CYP2B6 protein affects the metabolism of the compound (PMID 25839716)
- [DDT analog co-treated with Hexachlorocyclohexane analog co-treated with Chlorobenzenes co-treated with Mirex co-treated with the compound co-treated with Chlordan co-treated with Toxaphene co-treated with Aldrin co-treated with Dieldrin] results in increased expression of ESR1 mRNA (PMID 21295777)
- the compound metabolite inhibits the reaction [Estradiol results in increased expression of ESR1 mRNA] (PMID 12377985)
- the compound metabolite inhibits the reaction [Estradiol results in increased expression of ESR2 mRNA] (PMID 12377985)
- the compound analog binds to and results in increased activity of [GABRA1 protein binds to GABRB2 protein binds to GABRG2 protein] (PMID 20819908)
- 2-(4-morpholinyl)-8-phenyl-4H-1-benzopyran-4-one inhibits the reaction [the compound analog results in decreased expression of GSK3B protein] (PMID 24361488)
- Acetylcysteine inhibits the reaction [the compound analog results in increased expression of HMOX1 protein] (PMID 24361488)
- Thioctic Acid inhibits the reaction [the compound analog results in increased expression of HMOX1 protein] (PMID 24361488)
- Vitamin E inhibits the reaction [the compound analog results in increased expression of HMOX1 protein] (PMID 24361488)
- [Polychlorinated Dibenzodioxins co-treated with the compound co-treated with Hydrocarbons, Chlorinated co-treated with Dibenzofurans, Polychlorinated] results in decreased expression of HSD3B2 mRNA (PMID 16650473)
- [Polycyclic Aromatic Hydrocarbons co-treated with the compound co-treated with Hydrocarbons, Chlorinated co-treated with Dibenzofurans, Polychlorinated] results in decreased expression of HSD3B2 mRNA (PMID 16650473)
- the compound results in decreased phosphorylation of and results in decreased expression of IKBKB protein (PMID 24960055)
- the compound inhibits the reaction [Triiodothyronine results in increased expression of IL32 mRNA] (PMID 14761676)
- Acetylcysteine inhibits the reaction [the compound analog results in increased expression of NFE2L2 protein] (PMID 24361488)
- the compound analog results in increased expression of and affects the localization of NFE2L2 protein (PMID 24361488)
- Thioctic Acid inhibits the reaction [the compound analog results in increased expression of NFE2L2 protein] (PMID 24361488)
- Vitamin E inhibits the reaction [the compound analog results in increased expression of NFE2L2 protein] (PMID 24361488)
- the compound inhibits the reaction [Triiodothyronine results in increased expression of PSCA mRNA] (PMID 14761676)
- the compound inhibits the reaction [Triiodothyronine results in increased expression of PSG7 mRNA] (PMID 14761676)
- the compound analog inhibits the reaction [SULT1A1 protein results in increased sulfation of 4-nitrophenol] (PMID 16413005)
- the compound metabolite inhibits the reaction [SULT1A1 protein polymorphism results in increased sulfation of 3-hydroxybenzo(a)pyrene] (PMID 15929889)
- the compound metabolite inhibits the reaction [SULT1E1 protein results in increased sulfation of 3-hydroxybenzo(a)pyrene] (PMID 15929889)
- the compound inhibits the reaction [SULT2A1 protein results in increased sulfation of Dehydroepiandrosterone] (PMID 21913674)
- SULT2A1 protein affects the metabolism of the compound metabolite (PMID 17112228)
- SULT2A1 protein results in increased sulfation of the compound (PMID 21913674)
- the compound inhibits the reaction [Triiodothyronine results in increased expression of TNFRSF9 mRNA] (PMID 14761676)
- the compound inhibits the reaction [Triiodothyronine results in increased expression of TRAF1 mRNA] (PMID 14761676)
- the compound metabolite affects the expression of and affects the secretion of TSHB protein (PMID 19750101)
- the compound analog inhibits the reaction [Thyroxine binds to TTR protein] (PMID 10631123)

Effects on cell and tissue processes:
- the compound results in increased apoptotic process, in HL-60 Cells (PMID 11767106)
- 2-(4-morpholinyl)-8-phenyl-4H-1-benzopyran-4-one inhibits the reaction [the compound inhibits the reaction [Cisplatin results in decreased cell population proliferation]], in Hep G2 Cells (PMID 24960055)
- 2-(4-morpholinyl)-8-phenyl-4H-1-benzopyran-4-one inhibits the reaction [the compound inhibits the reaction [Cisplatin results in decreased cell population proliferation]], in Hepatocytes, Cell Line, Tumor (PMID 24960055)
- 2-(4-morpholinyl)-8-phenyl-4H-1-benzopyran-4-one promotes the reaction [the compound inhibits the reaction [Cisplatin results in decreased cell population proliferation]], in Hepatocytes, Cell Line, Tumor (PMID 24960055)
- the compound inhibits the reaction [Cisplatin results in decreased cell population proliferation], in Hep G2 Cells (PMID 24960055)
- the compound inhibits the reaction [Cisplatin results in decreased cell population proliferation], in Hepatocytes, Cell Line, Tumor (PMID 24960055)
- 2-(4-morpholinyl)-8-phenyl-4H-1-benzopyran-4-one inhibits the reaction [the compound inhibits the reaction [Cisplatin results in increased cellular response to DNA damage stimulus]], in Hep G2 Cells (PMID 24960055)
- 2-(4-morpholinyl)-8-phenyl-4H-1-benzopyran-4-one inhibits the reaction [the compound inhibits the reaction [Cisplatin results in increased cellular response to DNA damage stimulus]], in Hepatocytes, Cell Line, Tumor (PMID 24960055)
- 2-(4-morpholinyl)-8-phenyl-4H-1-benzopyran-4-one promotes the reaction [the compound inhibits the reaction [Cisplatin results in increased cellular response to DNA damage stimulus]], in Hepatocytes, Cell Line, Tumor (PMID 24960055)
- the compound inhibits the reaction [Cisplatin results in increased cellular response to DNA damage stimulus], in Hep G2 Cells (PMID 24960055)
- the compound inhibits the reaction [Cisplatin results in increased cellular response to DNA damage stimulus], in Hepatocytes, Cell Line, Tumor (PMID 24960055)
- the compound results in increased cholesterol biosynthetic process, in Serum (PMID 18054906)
- the compound affects cognition, in Brain (PMID 19041090)
- the compound results in decreased cognition, in Brain (PMID 18288320, 18941588, 20019912)
- the compound affects cytokine production, in Plasma (PMID 22768323)
- the compound affects developmental growth, in Fetus (PMID 25095280)
- the compound results in decreased embryo implantation, in Endometrium (PMID 27481218)
- the compound results in decreased female pregnancy, in Fetus (PMID 22817616)
- the compound affects hormone metabolic process, in Endocrine System (PMID 19590699)
- the compound affects humoral immune response, in Blood (PMID 15831097)
- the compound affects hypermethylation of CpG island, in Leukocytes (PMID 25585924)
- the compound affects immunoglobulin production, in Blood (PMID 15831097)
- the compound results in decreased immunoglobulin production, in Serum (PMID 20562056)
- the compound affects insulin secretion, in Insulin-Secreting Cells (PMID 27266903)
- the compound results in decreased learning or memory, in Brain (PMID 18288316)
- the compound affects lymphocyte mediated immunity, in Blood (PMID 15831097)
- the compound affects male meiosis chromosome separation, in Spermatids (PMID 26535963)
- the compound results in decreased memory, in Brain (PMID 19041090)
- the compound affects metabolic process, in Cells (PMID 19165398)
- the compound affects methylation, in Fetal Blood (PMID 28865728)
- the compound affects motor behavior, in Musculoskeletal System (PMID 19041090)
- the compound results in increased negative regulation of fertilization, in Genitalia, Female (PMID 27576526)
- [[the compound results in increased abundance of 2,2',3,5,5',6-hexachlorobiphenyl] which results in increased expression of KRT18 protein] which results in increased positive regulation of cell death, in Liver, Hepatocytes (PMID 29684222)
- [[the compound results in increased abundance of 2,3,3',4,4'-pentachlorobiphenyl] which results in increased expression of KRT18 protein] which results in increased positive regulation of cell death, in Liver, Hepatocytes (PMID 29684222)
- [[the compound results in increased abundance of 2,4,4'-trichlorobiphenyl] which results in increased expression of KRT18 protein] which results in increased positive regulation of cell death, in Liver, Hepatocytes (PMID 29684222)
- [[the compound results in increased abundance of 2,4,5,2',5'-pentachlorobiphenyl] which results in increased expression of KRT18 protein] which results in increased positive regulation of cell death, in Liver, Hepatocytes (PMID 29684222)
- [[the compound results in increased abundance of 2,5,2',5'-tetrachlorobiphenyl] which results in increased expression of KRT18 protein] which results in increased positive regulation of cell death, in Liver, Hepatocytes (PMID 29684222)
- the compound affects psychomotor behavior, in Brain (PMID 20019912)
- [[the compound results in increased abundance of 2,5,2',5'-tetrachlorobiphenyl] which results in increased cleavage of KRT18 protein] which affects regulation of apoptotic process, in Liver, Hepatocytes (PMID 29684222)
- [the compound results in increased abundance of 2,2',3',4,4',5-hexachlorobiphenyl] which affects regulation of telomere maintenance, in Blood Cells (PMID 32300848)
- [the compound results in increased abundance of 2,3,3',4,4'-pentachlorobiphenyl] which affects regulation of telomere maintenance, in Blood Cells (PMID 32300848)
- [the compound results in increased abundance of 2,3',4,4',5-pentachlorobiphenyl] which affects regulation of telomere maintenance, in Blood Cells (PMID 32300848)
- [the compound results in increased abundance of 2,4,5,2',4',5'-hexachlorobiphenyl] which affects regulation of telomere maintenance, in Blood Cells (PMID 32300848)
- [the compound results in increased abundance of 3,4,5,3',4',5'-hexachlorobiphenyl] which affects regulation of telomere maintenance, in Blood Cells (PMID 32300848)
- [the compound results in increased abundance of 3,4,5,3',4'-pentachlorobiphenyl] which affects regulation of telomere maintenance, in Blood Cells (PMID 32300848)
- [the compound results in increased abundance of PCB 180] which affects regulation of telomere maintenance, in Blood Cells (PMID 32300848)
- the compound metabolite affects regulation of thyroid-stimulating hormone secretion, in Serum (PMID 19750101)
- the compound affects reproductive process, in Uterus (PMID 18627595)
- the compound affects response to steroid hormone, in Serum (PMID 11748036)
- the compound affects telomere maintenance, in Blood (PMID 26452299)
- the compound affects thyroid hormone metabolic process, in Serum (PMID 11748036, 19750101, 22759492)
- [the compound affects thyroid hormone metabolic process] which affects the abundance of Thyroxine, in Fetal Blood (PMID 18941581)
- the compound metabolite affects thyroid hormone metabolic process, in Serum (PMID 19750101)
- the compound results in increased triglyceride biosynthetic process, in Serum (PMID 18054906)
- the compound affects triglyceride metabolic process, in Serum (PMID 17624515)

Compound: Polychlorinated Biphenyls (MeSH D011078)
